Pathway: protoheme biosynthesis
Organism: Thermoplasma acidophilum (strain ATCC 25905 / DSM 1728 / JCM 9062 / NBRC 15155 / AMRC-C165)

Class: Porphyrin-containing compound metabolism

Sub-pathway: protoheme from protoporphyrin-IX
Step 1 of 1: Ferrochelatase, gene hemH (Ta0311), UniProt Q9HLB8, EC 4.98.1.1
  heme b + 2 H(+) = protoporphyrin IX + Fe(2+) [RHEA:22584]
  Location: Cytoplasm
  Evidence for the pathway: by sequence model
